NCOA5: pathway-derived functional interactions
Reactome functional interaction network. Organism: Homo sapiens.

- NCOA5 is acted on by [expression control] ATF3, CEBPB, TAF1.